MNXR191469: UDP-D-xylose:beta-D-glucoside alpha-1,3-D-xylosyltransferase

Reaction: UDP + H(+) + a [protein with EGF-like domain]-3-O-[alpha-D-xylosyl-(1->3)-beta-D-glucosyl]-L-serine = a [protein with EGF-like domain]-3-O-(beta-D-glucosyl)-L-serine + UDP-alpha-D-xylose
Mass and charge balanced.
Compounds:
- UDP (MNXM1102128; chebi:58223), C9H11N2O12P2, charge -3, SMILES O=C1C=CN([C@@H]2O[C@H](COP(=O)([O-])OP(=O)([O-])[O-])[C@@H](O)[C@H]2O)C(=O)N1
- H(+) (MNXM1; mnx:PROTON), H, charge 1, SMILES [H+]
- a [protein with EGF-like domain]-3-O-[alpha-D-xylosyl-(1->3)-beta-D-glucosyl]-L-serine (MNXM22465; metacycM:Xyl-Glc-EGF-like-domain), C14H23NO11*2, charge 0, SMILES [*]N[C@@H](CO[C@@H]1O[C@H](CO)[C@@H](O)[C@H](O[C@H]2OC[C@@H](O)[C@H](O)[C@H]2O)[C@H]1O)C([*])=O
- a [protein with EGF-like domain]-3-O-(beta-D-glucosyl)-L-serine (MNXM1134316; metacycM:EGF-Prot-Glc-L-Serine), C9H15NO7*2, charge 0, SMILES [*]N[C@@H](CO[C@@H]1O[C@H](CO)[C@@H](O)[C@H](O)[C@H]1O)C([*])=O
- UDP-alpha-D-xylose (MNXM1363954; chebi:57632), C14H20N2O16P2, charge -2, SMILES O=C1C=CN([C@@H]2O[C@H](COP(=O)([O-])OP(=O)([O-])O[C@H]3OC[C@@H](O)[C@H](O)[C@H]3O)[C@@H](O)[C@H]2O)C(=O)N1
EC numbers: 2.4.2.42 (UDP-D-xylose:beta-D-glucoside alpha-1,3-D-xylosyltransferase)

The same reaction in each source database:
- MetaCyc RXN-11242: UDP-alpha-D-xylose + a [protein with EGF-like domain]-3-O-(beta-D-glucosyl)-L-serine => a [protein with EGF-like domain]-3-O-[alpha-D-xylosyl-(1->3)-beta-D-glucosyl]-L-serine + UDP + H+
